3 reactions in ModelSEED biochemistry, ordered through shared intermediates.

1. L-cysteate:2-oxoglutarate aminotransferase (rxn01757): 2-Oxoglutarate + L-Cysteate <=> L-Glutamate + 3-Sulfopyruvate. EC 2.6.1.1; dG'0 -2.0 +/- 0.5 kcal/mol (eQuilibrator)
2. (R)-2-hydroxyacid:NAD+ oxidoreductase (rxn04934): NAD + (2R)-3-Sulfolactate <=> NADH + H+ + 3-Sulfopyruvate. EC 1.1.1.272, 1.1.1.337; dG'0 6.4 +/- 0.3 kcal/mol (eQuilibrator)
3. 3-sulfolactate bisulfite-lyase (rxn15696): (2R)-3-Sulfolactate => Pyruvate + Sulfite. EC 4.4.1.24

The MetaCyc pathway above is (R)-cysteate degradation.
Classes: Sulfur Compound Metabolism; Inorganic Nutrient Metabolism; Degradation/Utilization/Assimilation